Possible Homo sapiens genes, matched automatically to the figure's text: STEAP3, ACSL4, LOX, SLC3A2, GPX4, GSS

Caption: The overview of ferroptosis pathways. (A): the iron metabolism pathway; (B): the lipid peroxidation pathway; (C): the antioxidant systems pathway; (D): the GPX4-mediated pathway. The green line means the substance acts across pathways.
Paper: Ferroptosis in glioma treatment: Current situation, prospects and drug applications. Yuhang Zhou, et al. Front Oncol. 2022;12:989896. PMC9557197, F1
Pathway figure: Ferroptosis in glioma treatment: Current situation, prospects and drug applications
